K-252 biosynthesis

Source: MetaCyc pathway diagram

Processes:
1. trp + O2 => hydrogen peroxide + 2-imino-3-(indol-3-yl)propanoate + H+
   catalysed by: VioA; NokA; StaO
2. hydrogen peroxide + 2 2-imino-3-(indol-3-yl)propanoate => N-[2-(carboxylatoamino)-1,2-bis(1H-indol-3-yl)ethyl]carbamate + 2 H2O
   catalysed by: NokB; VioB; StaD
3. H+ + N-[2-(carboxylatoamino)-1,2-bis(1H-indol-3-yl)ethyl]carbamate => ammonium + chromopyrrolate
4. chromopyrrolate + 4 H+ + 2 O2 + 2 NADH => 2 NAD+ + 3 H2O + K-252c + 2 CO2
   catalysed by: NokC; StaC; StaP; NokD
5. K-252c + dTDP-2-deoxy-5-keto-dihydrostreptose => dTDP + 2-deoxy-5-keto-dihydrostreptosyl-K252c
   catalysed by: NokL
6. A + 2-deoxy-5-keto-dihydrostreptosyl-K252c => K252b + A(H2)
   catalysed by: NokJ
7. K252b + a methylated methyl donor => K252a + a demethylated methyl donor
   catalysed by: NokK
8. dTDP-β-L-rhamnose + K-252c => dTDP + H+ + K252d
   catalysed by: NokL

Identifier: PWY-6345
